Drug: Bupivacaine (USAN/INN)
KEGG drug D07552
Also called: Bucaine (TN); Exparel (TN)

Properties:
* Formula: C18H28N2O
* Exact mass: 288.2202
* Mol weight: 288.43

Efficacy:
* Anesthetic (local)

Targets:
* SCN1A
* SCN2A
* SCN3A
* SCN4A
* SCN5A
* SCN8A
* SCN9A
* SCN10A
* SCN11A

Pathways of the targets:
* Dopaminergic synapse (hsa04728)

Metabolism:
* Enzyme: CYP3A4

Class:
* Neuropsychiatric agent
* DG02030  Anesthetics
* DG01675  Local anesthetic
* DG01673  Amide type local anesthetic
* Metabolizing enzyme substrate
* DG01633  CYP3A/CYP3A4 substrate
* DG02913  CYP3A4 substrate

Classification:
* Anatomical Therapeutic Chemical (ATC) classification > N NERVOUS SYSTEM > N01 ANESTHETICS > N01B ANESTHETICS, LOCAL > N01BB Amides > N01BB01 Bupivacaine
* USP drug classification > Anesthetics > Local Anesthetics > Bupivacaine
* Drug groups > Neuropsychiatric agent > DG02030  Anesthetics > DG01675  Local anesthetic > DG01673  Amide type local anesthetic > DG00801  Bupivacaine
* Drug groups > Metabolizing enzyme substrate > DG01633  CYP3A/CYP3A4 substrate > DG02913  CYP3A4 substrate > DG00801  Bupivacaine
* Target-based classification of drugs > Ion channels > Voltage-gated ion channels > Sodium channels > SCN1A
* Target-based classification of drugs > Ion channels > Voltage-gated ion channels > Sodium channels > SCN2A
* Target-based classification of drugs > Ion channels > Voltage-gated ion channels > Sodium channels > SCN3A
* Target-based classification of drugs > Ion channels > Voltage-gated ion channels > Sodium channels > SCN4A
* Target-based classification of drugs > Ion channels > Voltage-gated ion channels > Sodium channels > SCN5A
* Target-based classification of drugs > Ion channels > Voltage-gated ion channels > Sodium channels > SCN8A
* Target-based classification of drugs > Ion channels > Voltage-gated ion channels > Sodium channels > SCN9A
* Target-based classification of drugs > Ion channels > Voltage-gated ion channels > Sodium channels > SCN10A
* Target-based classification of drugs > Ion channels > Voltage-gated ion channels > Sodium channels > SCN11A
* New drug approvals in Europe [br08329.html] > European public assessment reports (EPAR) authorised medicine
* Drug metabolizing enzymes and transporters [br08309.html] > Drug metabolizing enzymes

Comment:
* Same as: C07529
* ATC code: N01BB01
* Chemical structure group: DG00801
* Product (DG00801): D07552<US> D01450<JP/US>
* Product (mixture): D12270<US>

Cross-references:
* CAS: 2180-92-9
* PubChem: 51091874
* LigandBox: D07552
* NIKKAJI: J7.351B
